Lemd3 (MGI:MGI:3580376)
Organism: Mus musculus
Type: Gene Ontology causal activity model

Annotated activities:
- Lemd3 acts causally upstream of or within skeletal muscle cell differentiation [mutant phenotype: PMID 19720741]
- Lemd3 acts causally upstream of or within angiogenesis (occurs in yolk sac) [mutant phenotype: PMID 16943282]
- Lemd3 acts causally upstream of or within blood vessel endothelial cell migration involved in intussusceptive angiogenesis [mutant phenotype: PMID 16943282]
- Lemd3 acts causally upstream of or within regulation of cell cycle [mutant phenotype: PMID 19720741]
- Lemd3 acts causally upstream of or within nucleus organization [mutant phenotype: PMID 16943282]
- Lemd3 acts causally upstream of or within regulation of extracellular matrix organization (happens during blood vessel endothelial cell migration involved in intussusceptive angiogenesis) [mutant phenotype: PMID 16943282]
Other statements:
- Lemd3 (located in membrane) [sequence orthology: PMID 10671519]
- Lemd3 (located in nuclear envelope) [direct assay: PMID 10671519]